MNXR145420: carotenoid beta-end group lyase (decyclizing)

Reaction: (6'R)-beta,epsilon-carotene (MNXM731660) = delta-Carotene (MNXM737154)
Mass and charge balanced.
Compounds:
- (6'R)-beta,epsilon-carotene (MNXM731660; chebi:35147), C40H56, charge 0, SMILES CC1=CCCC(C)(C)[C@H]1/C=C/C(C)=C/C=C/C(C)=C/C=C/C=C(C)/C=C/C=C(C)/C=C/C1=C(C)CCCC1(C)C
- delta-Carotene (MNXM737154; keggC:C08586), C40H56, charge 0, SMILES CC(C)=CCC/C(C)=C/C=C/C(C)=C/C=C/C(C)=C/C=C/C=C(C)/C=C/C=C(C)/C=C/[C@H]1C(C)=CCCC1(C)C
EC numbers: 5.5.1.-; 5.5.1.19 (lycopene beta-cyclase)

The same reaction in each source database:
- KEGG R06962 (carotenoid beta-end group lyase (decyclizing)): delta-Carotene <=> alpha-Carotene
- MetaCyc RXN1F-148: delta-carotene => alpha-carotene
- ModelSEED rxn04771 (carotenoid beta-end group lyase (decyclizing); R06962): delta-Carotene = alpha-Carotene
- ModelSEED rxn28803 (RXN1F-148.d; carotenoid beta-end group lyase (decyclizing)): delta-Carotene = alpha-Carotene
